A pathway curated in 4 organisms.

Members:
- Glutamate-pyruvate aminotransferase AlaA (EC 2.6.1.2), 4 proteins: L-alanine + 2-oxoglutarate = pyruvate + L-glutamate
- Glutamate-pyruvate aminotransferase AlaC (EC 2.6.1.2), 1 protein: L-alanine + 2-oxoglutarate = pyruvate + L-glutamate

Pathway: L-alanine biosynthesis (amino-acid biosynthesis).
